Automatic matches of the figure's words to Homo sapiens gene names (unchecked): PRKAG2, PRKAA1, PRKAA2, PRKAB1, PRKAB2, PRKAG1, PRKAG3, C1QB, C1R, C1QA, C1QC, C1S, TNF, IL6, IL1B

Caption: Schematic illustration of the signaling pathway involved in the effect of CAT on cisplatin-induced nephrotoxicity in vitro. CAT activated AMPK activity and improved mitochondrial function, decreased cellular ROS generation, and increased ATP production, leading to reduced inflammation and apoptosis as well as activation of mitophagy, which ultimately protected against cisplatin-induced injury.
Paper: Catalpol-Induced AMPK Activation Alleviates Cisplatin-Induced Nephrotoxicity through the Mitochondrial-Dependent Pathway without Compromising Its Anticancer Properties. Jiangnan Zhang, et al. Oxid Med Cell Longev. 2021;2021:7467156. PMC7826214, Figure 8
Pathway figure: The signaling pathway involved in the effect of CAT on cisplatin-induced nephrotoxicity in vitro
